MMP15: pathway-derived functional interactions
Reactome functional interaction network. Organism: Homo sapiens.

MMP15 acts on [catalysis] ACTA1, ACTA2, ACTB, ACTBL2, ACTC1, ACTG1, ACTG2, ACTR2, CD44, CDH1, CDH3, CTNNA1, CTNNA2, CTNNB1, HSPG2, JUP, LRP1, LRP1B, LRP2, LRP3, LRP4, LRP5, LRP6, NID1.